MRE11/RAD50/NBS1
Type: complex
Organism: Homo sapiens
Identifier: SIGNOR-C147
Members: NBN, MRE11, RAD50

Curated causal relations that act on it:
- BRCA1 (Breast cancer type 1 susceptibility protein) up-regulates the activity of MRE11/RAD50/NBS1 (complex) by binding.
  Evidence (PMID 10426999): BRCA1 encodes a tumor suppressor that is mutated in familial breast and ovarian cancers. Here, it is shown that BRCA1 interacts in vitro and in vivo with hRad50, which forms a complex with hMre11 and p95/nibrin. Upon irradiation, BRCA1 was detected in discrete foci in the nucleus, which colocalize with hRad50.  These data suggest that BRCA1 is important for the cellular responses to DNA damage that are mediated by the hRad50-hMre11-p95 complex.
- MRE11 (Double-strand break repair protein MRE11) is a component of MRE11/RAD50/NBS1 (complex).
  Evidence (PMID 17713585): The mre11_rad50_nbs1 (mrn) complex is among the earliest respondents to dna double-strand breaks (dsbs). To organize the mrn complex, the mre11 exonuclease directly binds nbs1, dna, and rad50.
- NBN (Nibrin) is a component of MRE11/RAD50/NBS1 (complex).
  Evidence (PMID 17713585): The mre11_rad50_nbs1 (mrn) complex is among the earliest respondents to dna double-strand breaks (dsbs). To organize the mrn complex, the mre11 exonuclease directly binds nbs1, dna, and rad50.
- RAD50 (DNA repair protein RAD50) is a component of MRE11/RAD50/NBS1 (complex).
  Evidence (PMID 17713585): The mre11_rad50_nbs1 (mrn) complex is among the earliest respondents to dna double-strand breaks (dsbs). To organize the mrn complex, the mre11 exonuclease directly binds nbs1, dna, and rad50.